SynGO synapse annotation of Ppp3cb
Organism: Rattus norvegicus
Type: Gene Ontology causal activity model
Rationale: In this study authors generated antisera against different calcineurin A isoforms (alpha and beta) by immunizing rabbits with different peptides and used them to study the localization of both isoforms in different subcellular fractions prepared from rat brain. Though data showing the relative amounts of each protein in the different fractions is only presented in a table format and blots are not shown, authors claim that calcineurin A beta, similar to calcineurin A alpha, is enriched in the P2C fraction containing synaptosomes, and when this fraction was lysed, 80% of the protein was recovered in the soluble fraction, which suggest that calcineurin A alpha and beta are most abundant in the synaptic cytosol.. Experimental description: "For quantitative determination of the isoforms in tissue homogenates from various regions of the rat brain and in aliquots of subcellular fractions, male Wistar rats (weighing 150-200 g) were decapitated, and brains were quickly removed." The antisera was prepared using cDNA fragments containing amino acids 179-525 or 406-525 of the calcineurin A beta sequence described in Kuno et al., 1989.
Gene products: Ppp3cb

Annotated activities:
1. activity of Ppp3cb [cell fractionation, immunodetection assay, qualitative western immunoblotting: PMID 1313851]
   occurs in: synapse (part of brain) [PMID 1313851]